Curated chemical-gene interactions, Comparative Toxicogenomics Database
Organism: Bos taurus

The compound binds to protein:
- ADRA1A (PMID 9294627)

Compound: Prazosin (MeSH D011224)
